L-homomethionine biosynthesis

Organisms with evidence: Arabidopsis thaliana col
Source: MetaCyc

Identifier: PWY-1186
Synonyms: L-methionine chain elongation pathway
Pathway class: Other Amino Acid Biosynthesis
Linked pathways: L-homomethionine -> aliphatic glucosinolate biosynthesis, side chain elongation cycle -> glucosinolate biosynthesis from homomethionine
Expected taxonomic range: Brassicales
References: PMID 11706188, 17056707, 12049923

Summary:
Homomethionine is a non-protein amino acid. Homomethionine is synthesized from methionine via chain elongation. Transamination of methionine first forms a 2-oxo acid. The 2-oxo acid is then extended by one methyl group by a condensation reaction, an isomerization reaction, and a oxidative decarboxylation reaction. The newly formed 2-oxo acid can be transaminated to homomethionine or undergo further cycles of condensation, isomerization and oxidative decarboxylation to form di, tri, tetra, penta, and hexahomomethionines. Mono, di, tri, tetra, penta, and hexahomomethionines are precursors for aliphatic glucosinolates biosynthesis in Arabidopsis.

The cytosolic recycled methionine ( S-adenosyl-L-methionine cycle II), not the plastid-located de novo synthesized methionine, is believed to be the substrate for methionine chain elongation and glucosinolate biosynthesis [PMID 17056707]. First, the first enzyme in the chain elongation pathway, methionine-oxo-acid transaminase (AT-BCAT4), is cytosolic. Second, the gene expressions of AT-BCAT4 and the two cytosolic methionine synthase, involved in the SAM cycle, are strongly co-regulated.

Reactions in order:
1. L-methionine + a 2-oxo carboxylate <=> 4-(methylsulfanyl)-2-oxobutanoate + a proteinogenic amino acid (EC 2.6.1.88; R15-RXN)
   enzyme: methionine-oxo-acid transaminase [Escherichia coli], encoded by ybdL (b0600); cofactors: pyridoxal 5'-phosphate; located in cytosol
   enzyme: methionine-oxo-acid transaminase [Klebsiella pneumoniae], encoded by tyrB (O85746); cofactors: pyridoxal 5'-phosphate; inhibited by carboxymethoxylamine, L-canaline
   enzyme: methionine-glutamine aminotransferase [Bacillus subtilis], encoded by mtnE (BSU13580)
   enzyme: methionine transaminase [Arabidopsis thaliana], encoded by BCAT4 (At3g19710); located in cytosol
2. 4-(methylsulfanyl)-2-oxobutanoate + acetyl-CoA + H2O => 2-[(2'-methylsulfanyl)ethyl]malate + coenzyme A + H+ (EC 2.3.3.17; RXN-2202)
   enzyme: 2-(2'-methylthio)ethylmalate synthase [Arabidopsis thaliana], encoded by MAM3 (At5g23020); located in plastid stroma
   enzyme: 2-(2'-methylthio)ethylmalate synthase [Arabidopsis thaliana], encoded by MAM1 (At5g23010); cofactors: Mn2+; activated by L-dithiothreitol, ADP, ATP; inhibited by iodoacetamide
3. 2-[(2'-methylsulfanyl)ethyl]malate <=> 2-[(2'-methylsulfanyl)ethyl]maleate + H2O (RXN-18182)
   enzyme: 2-(n'-methylthio)alkylmalate dehydratase [Arabidopsis thaliana], encoded by IPMI2 (At2g43100), IPMI1 (At4g13430)
4. 2-[(2'-methylsulfanyl)ethyl]maleate + H2O <=> 3-[(2'-methylsulfanyl)ethyl]malate (RXN-18183)
   enzyme: 2-(n'-methylthio)alkylmalate dehydratase [Arabidopsis thaliana], encoded by IPMI2 (At2g43100), IPMI1 (At4g13430)
5. 3-[(2'-methylsulfanyl)ethyl]malate + NAD+ => 2-[2-(methylsulfanyl)ethyl]-3-oxobutanedioate + NADH + H+ (EC 1.1.1.-; RXN-2204)
   no enzyme is linked to this step in the database
6. 2-[2-(methylsulfanyl)ethyl]-3-oxobutanedioate + H+ => 5-(methylsulfanyl)-2-oxopentanoate + CO2 (RXN-18198; spontaneous)
7. 5-(methylsulfanyl)-2-oxopentanoate + a proteinogenic amino acid <=> L-homomethionine + a 2-oxo carboxylate (EC 2.6.1.-; RXN-2205)
   enzyme: 2-oxo-5-methylthiopentanoate aminotransferase [Arabidopsis thaliana], encoded by BCAT3 (At3g49680)

Genes (9): ybdL, tyrB, mtnE, BCAT4, MAM3, MAM1, IPMI2, IPMI1, BCAT3
